CYP1A1
Type: protein
Organism: Homo sapiens
Identifier: P04798
Protein name: Cytochrome P450 1A1

Curated causal relations that act on it:
1. AHR (Aryl hydrocarbon receptor) increases the expression of CYP1A1 by transcriptional regulation.
  Evidence (PMID 17012224; Homo sapiens): Kaempferol proved to be capable of inhibiting binding of agonist and agonist-induced formation of the AHR/ARNT DNA-binding complex and upregulation of the AHR target gene, CYP1A1.
  Evidence (PMID 9865727; in vitro): Resveratrol inhibits transcription of CYP1A1 in vitro by preventing activation of the aryl hydrocarbon receptor These data demonstrate that resveratrol inhibits CYP1A1 expression in vitro, and that it does this by preventing the binding of the AHR to promoter sequences that regulate CYP1A1 transcription.
2. ARNT (Aryl hydrocarbon receptor nuclear translocator) increases the expression of CYP1A1 by transcriptional regulation.
  Evidence (PMID 17012224; Homo sapiens): Kaempferol proved to be capable of inhibiting binding of agonist and agonist-induced formation of the AHR/ARNT DNA-binding complex and upregulation of the AHR target gene, CYP1A1.
  Evidence (PMID 22387692; Homo sapiens): The miR-24-dependent down-regulation of ARNT decreased the expression of its downstream genes such as CYP1A1 and carbonic anhydrase IX.